Devoton (cpd17655) in ModelSEED biochemistry

formula C3H6O2, charge 0; SMILES COC(C)=O; InChIKey KXKVLQRXCPHEJC-UHFFFAOYSA-N

Synonyms: AcOMe; CH3CO2CH3; CH3COOCH3; MeOAc; Methyl acetate; Methylacetat; Tereton; acetate de methyle

KEGG C17530; MetaCyc METHYL-ACETATE; ChEBI 77700

Formed in:
- NADPH + O2 + H+ + Acetone => H2O + NADP + Devoton (rxn40443, EC 1.14.13.226)
Consumed in:
- H2O + Devoton => Acetate + H+ + Methanol (rxn40444, EC 3.1.1.M3)